EC 2.5.1.19: 3-phosphoshikimate 1-carboxyvinyltransferase (BRENDA) (part 9 of 9)
Reaction: phosphoenolpyruvate + 3-phosphoshikimate = phosphate + 5-O-(1-carboxyvinyl)-3-phosphoshikimate

Names used (continued):
- EPSP synthase; Escherichia coli, Staphylococcus aureus, Agrobacterium sp., Bacteria, Pseudomonas aeruginosa, Pseudomonas stutzeri, Acinetobacter baumannii, Alcanivorax sp., Synechococcus sp., Synechocystis sp., Nostoc sp., Calothrix sp., Desmonostoc muscorum, Lyngbya sp., Oscillatoria sp., Gloeothece sp., Fischerella muscicola, Gloeobacter violaceus, Arthrospira sp., Microcystis aeruginosa, Synechococcus elongatus, Chroococcidiopsis thermalis, Coleofasciculus chthonoplastes, Leptolyngbya boryana, Nostoc punctiforme, Rivularia sp. PCC 7116, Scytonema hofmannii, Tolypothrix sp., Limnospira fusiformis, Fischerella thermalis, Stanieria sp. PCC 7301, Cylindrospermum licheniforme, Cylindrospermum majus PCC 7604, Acremonium sp., Populus trichocarpa [Clark 2007, Priestman 2005c, Funke 2007, Haghani 2008, de Souza 2008, Marques 2007, Vande Berg 2008, Vaithanomsat 2007b, Berti 2009, Li 2009, Sutton 2016, Zhang 2014, Forlani 2015, Liu 2018a, Xie 2018]
- EPSPS; Escherichia coli, Salmonella enterica subsp. enterica serovar Typhimurium, Staphylococcus aureus, Mycobacterium tuberculosis, Camptotheca acuminata, Agrobacterium sp., Pseudomonas stutzeri, Bacteria, Zea mays, Alkaliphilus metalliredigens, Isoptericola variabilis, Amaranthus hybridus, Amaranthus palmeri, Amaranthus spinosus, Amaranthus tuberculatus, Amaranthus retroflexus, Amaranthus blitoides, Amaranthus viridis, Malus domestica, Eleusine indica, Janibacter sp., Pseudomonas nitroreducens, Vibrio cholerae serotype O1, Coxiella burnetii, Acremonium sp., Strobilanthes cusia, Thermotoga maritima, Pantoea sp., Populus trichocarpa, uncultured soil bacterium, Arabidopsis thaliana, Oryza sativa [Priestman 2005a, He 2003, Priestman 2005b, Wang 2003, Borges 2006, Gong 2006, Funke 2007, de Souza 2008, Liang 2008, Marques 2007, Healy-Fried 2007, Funke 2009, Herouet-Guicheney 2009, Xing 2014, Yi 2015, Wright 2016, Tian 2013, Yu 2015, Yi 2016, Tan 2020, Light 2016, Liu 2018a, Yu 2019, Wang 2019, Liu 2018b]
- EPSPS; further papers [Xie 2018, Nasr Ramzi 2020, Yi 2018, Yang 2017a, Yang 2017b]
- G2 5-enolpyruvyl shikimate 3-phosphate synthase (glyphosate resistant); Pseudomonas fluorescens [Dun 2007]
- G2 EPSPS; Pseudomonas fluorescens [Dun 2007]
- GR79Ms; uncultured soil bacterium [Yi 2018]
- maize EPSP synthase; plant [Vande Berg 2008]
- maize EPSPS; plant [Vande Berg 2008]
- mEPSPS; Zea mays [Matthews 2017]
- Mt EPSPS; Mycobacterium tuberculosis [Marques 2008]
- Mycobacterium tuberculosis 5-enolpyruvylshikimate-3-phosphate synthase; Mycobacterium tuberculosis [Marques 2008]
- Potri.002G146400; Populus trichocarpa [Xie 2018]
- StaroA; Salmonella enterica subsp. enterica serovar Typhimurium [He 2003]

References:
[Priestman 2005a] Priestman, M.A.; Healy, M.L.; Becker, A.; Alberg, D.G.; Bartlett, P.A.; Lushington, G.H.; Schonbrunn, E. Interaction of phosphonate analogues of the tetrahedral reaction intermediate with 5-enolpyruvylshikimate-3-phosphate synthase in atomic detail (2005), Biochemistry, 44, 3241-3248.
[He 2003] He, M.; Nie, Y.F.; Xu, P. A T42M substitution in bacterial 5-enolpyruvylshikimate-3-phosphate synthase (EPSPS) generates enzymes with increased resistance to glyphosate (2003), Biosci. Biotechnol. Biochem., 67, 1405-1409.
[Priestman 2005b] Priestman, M.A.; Funke, T.; Singh, I.M.; Crupper, S.S.; Schonbrunn, E. 5-Enolpyruvylshikimate-3-phosphate synthase from Staphylococcus aureus is insensitive to glyphosate (2005), FEBS Lett., 579, 728-732.
[Wang 2003] Wang, H.Y.; Li, Y.F.; Xie, L.X.; Xu, P. Expression of a bacterial aroA mutant, aroA-M1, encoding 5-enolpyruvylshikimate-3-phosphate synthase for the production of glyphosate-resistant tobacco plants (2003), J. Plant Res., 116, 455-460.
[Borges 2006] Borges, J.C.; Pereira, J.H.; Vasconcelos, I.B.; dos Santos, G.C.; Olivieri, J.R.; Ramos, C.H.; Palma, M.S.; Basso, L.A.; Santos, D.S.; de Azevedo, W.F. Phosphate closes the solution structure of the 5-enolpyruvylshikimate-3-phosphate synthase (EPSPS) from Mycobacterium tuberculosis (2006), Arch. Biochem. Biophys., 452, 156-164.
[Clark 2007] Clark, M.E.; Berti, P.J. Enolpyruvyl activation by enolpyruvylshikimate-3-phosphate synthase (2007), Biochemistry, 46, 1933-1940.
[Gong 2006] Gong, Y.; Liao, Z.; Chen, M.; Guo, B.; Jin, H.; Sun, X.; Tang, K. Characterization of 5-enolpyruvylshikimate 3-phosphate synthase gene from Camptotheca acuminata (2006), Biol. Plant., 50, 542-550.
[Priestman 2005c] Priestman, M.A.; Healy, M.L.; Funke, T.; Becker, A.; Schoenbrunn, E. Molecular basis for the glyphosate-insensitivity of the reaction of 5-enolpyruvylshikimate 3-phosphate synthase with shikimate (2005), FEBS Lett., 579, 5773-5780.
[Dun 2007] Dun, B.Q.; Wang, X.J.; Lu, W.; Zhao, Z.L.; Hou, S.N.; Zhang, B.M.; Li, G.Y.; Evans, T.C.; Xu, M.Q.; Lin, M. Reconstitution of glyphosate resistance from a split 5-enolpyruvyl shikimate 3-phosphate synthase gene in Escherichia coli and transgenic tobacco (2007), Appl. Environ. Microbiol., 73, 7997-8000.
[Funke 2007] Funke, T.; Healy-Fried, M.L.; Han, H.; Alberg, D.G.; Bartlett, P.A.; Schoenbrunn, E. Differential inhibition of class I and class II 5-enolpyruvylshikimate 3-phosphate synthases by tetrahedral reaction intermediate analogues (2007), Biochemistry, 46, 13344-13351.
[Marques 2008] Marques, M.R.; Vaso, A.; Neto, J.R.; Fossey, M.A.; Oliveira, J.S.; Basso, L.A.; dos Santos, D.S.; de Azevedo Junior, W.F.; Palma, M.S. Dynamics of glyphosate-induced conformational changes of Mycobacterium tuberculosis 5-enolpyruvylshikimate-3-phosphate synthase (EC 2.5.1.19) determined by hydrogen-deuterium exchange and electrospray mass spectrometry (2008), Biochemistry, 47, 7509-7522.
[Haghani 2008] Haghani, K.; Salmanian, A.H.; Ranjbar, B.; Zakikhan-Alang, K.; Khajeh, K. Comparative studies of wild type Escherichia coli 5-enolpyruvylshikimate 3-phosphate synthase with three glyphosate-insensitive mutated forms: activity, stability and structural characterization (2008), Biochim. Biophys. Acta, 1784, 1167-1175.
[de Souza 2008] de Souza, A.X.; SantAnna, C.M. 5-Enolpyruvylshikimate-3-phosphate synthase: determination of the protonation state of active site residues by the semiempirical method (2008), Bioorg. Chem., 36, 113-120.
[Liang 2008] Liang, A.; Sha, J.; Lu, W.; Chen, M.; Li, L.; Jin, D.; Yan, Y.; Wang, J.; Ping, S.; Zhang, W.; Wang, Y.; Lin, M. A single residue mutation of 5-enoylpyruvylshikimate 3-phosphate synthase in Pseudomonas stutzeri enhances resistance to the herbicide glyphosate (2008), Biotechnol. Lett., 30, 1397-1401.
[Marques 2007] Marques, M.R.; Pereira, J.H.; Oliveira, J.S.; Basso, L.A.; de Azevedo, W.F.; Santos, D.S.; Palma, M.S. The inhibition of 5-enolpyruvylshikimate 3-phosphate synthase as a model for development of novel antimicrobials (2007), Curr. Drug Targets, 8, 445-457.
[Healy-Fried 2007] Healy-Fried, M.L.; Funke, T.; Priestman, M.A.; Han, H.; Schoenbrunn, E. Structural basis of glyphosate tolerance resulting from mutations of Pro101 in Escherichia coli 5-enolpyruvylshikimate 3-phosphate synthase (2007), J. Biol. Chem., 282, 32949-32955.
[Vande Berg 2008] Vande Berg, B.J.; Hammer, P.E.; Chun, B.L.; Schouten, L.C.; Carr, B.; Guo, R.; Peters, C.; Hinson, T.K.; Beilinson, V.; Shekita, A.; Deter, R.; Chen, Z.; Samoylov, V.; Bryant, C.T.; Stauffer, M.E.; Eberle, T.; Moellenbeck, D.J.; Carozzi, N.B.; Koziel, M.G.; Duck, N.B. Characterization and plant expression of a glyphosate-tolerant enolpyruvylshikimate phosphate synthase (2008), Pest Manag. Sci., 64, 340-345.
[Vaithanomsat 2007b] Vaithanomsat, P.; Brown, K.A. Isolation and mutation of recombinant EPSP synthase from pathogenic bacteria Pseudomonas aeruginosa (2007), Process Biochem., 42, 592-598.
[Berti 2009] Berti, P.J.; Chindemi, P. Catalytic residues and an electrostatic sandwich that promote enolpyruvyl shikimate 3-phosphate synthase (AroA) catalysis (2009), Biochemistry, 48, 3699-3707.
[Funke 2009] Funke, T.; Yang, Y.; Han, H.; Healy-Fried, M.; Olesen, S.; Becker, A.; Schoenbrunn, E. Structural basis of glyphosate resistance resulting from the double mutation Thr97 Ile and Pro101 Ser in 5-enolpyruvylshikimate-3-phosphate synthase from Escherichia coli (2009), J. Biol. Chem., 284, 9854-9860.
[Li 2009] Li, L.; Lu, W.; Han, Y.; Ping, S.; Zhang, W.; Chen, M.; Zhao, Z.; Yan, Y.; Jiang, Y.; Lin, M. A novel RPMXR motif among class II 5-enolpyruvylshikimate-3-phosphate synthases is required for enzymatic activity and glyphosate resistance (2009), J. Biotechnol., 144, 330-336.
[Herouet-Guicheney 2009] Herouet-Guicheney, C.; Rouquie, D.; Freyssinet, M.; Currier, T.; Martone, A.; Zhou, J.; Bates, E.E.; Ferullo, J.M.; Hendrickx, K.; Rouan, D. Safety evaluation of the double mutant 5-enol pyruvylshikimate-3-phosphate synthase (2mEPSPS) from maize that confers tolerance to glyphosate herbicide in transgenic plants (2009), Regul. Toxicol. Pharmacol., 54, 143-153.
[Sutton 2016] Sutton, K.A.; Breen, J.; Russo, T.A.; Schultz, L.W.; Umland, T.C. Crystal structure of 5-enolpyruvylshikimate-3-phosphate (EPSP) synthase from the ESKAPE pathogen Acinetobacter baumannii (2016), Acta Crystallogr. Sect. F, 72, 179-187.
[Zhang 2014] Zhang, Y.; Yi, L.; Lin, Y.; Zhang, L.; Shao, Z.; Liu, Z. Characterization and site-directed mutagenesis of a novel class II 5-enopyruvylshikimate-3-phosphate (EPSP) synthase from the deep-sea bacterium Alcanivorax sp. L27 (2014), Enzyme Microb. Technol., 63, 64-70.
[Xing 2014] Xing, X.J.; Tian, Y.S.; Peng, R.H.; Xu, J.; Zhao, W.; Yao, Q.H.; Sun, S. Functional characterization of 5-enopyruvylshikimate-3-phosphate synthase from Alkaliphilus metalliredigens in transgenic Arabidopsis (2014), J. Microbiol. Biotechnol., 24, 1421-1426.
[Yi 2015] Yi, S.; Wu, G.; Lin, Y.; Hu, N.; Liu, Z. Characterization of a new type of glyphosate-tolerant 5-enolpyruvyl shikimate-3-phosphate synthase from Isoptericola variabilis (2015), J. Mol. Catal. B, 111, 1-8.
[Forlani 2015] Forlani, G.; Bertazzini, M.; Barillaro, D.; Rippka, R. Divergent properties and phylogeny of cyanobacterial 5-enol-pyruvyl-shikimate-3-phosphate synthases: evidence for horizontal gene transfer in the Nostocales (2015), New Phytol., 205, 160-171.
[Wright 2016] Wright, A.A.; Molin, W.T.; Nandula, V.K. Distinguishing between weedy Amaranthus species based on intron one sequences from the 5-enolpyruvylshikimate-3-phosphate synthase (EPSPS) gene (2016), Pest Manag. Sci., 72, 2347-2354.
[Tian 2013] Tian, Y.S.; Xu, J.; Peng, R.H.; Xiong, A.S.; Xu, H.; Zhao, W.; Fu, X.Y.; Han, H.J.; Yao, Q.H. Mutation by DNA shuffling of 5-enolpyruvylshikimate-3-phosphate synthase from Malus domestica for improved glyphosate resistance (2013), Plant Biotechnol. J., 11, 829-838.
[Yu 2015] Yu, Q.; Jalaludin, A.; Han, H.; Chen, M.; Sammons, R.D.; Powles, S.B. Evolution of a double amino acid substitution in the 5-enolpyruvylshikimate-3-phosphate synthase in Eleusine indica conferring high-level glyphosate resistance (2015), Plant Physiol., 167, 1440-1447.
[Yi 2016] Yi, S.Y.; Cui, Y.; Zhao, Y.; Liu, Z.D.; Lin, Y.J.; Zhou, F. A novel naturally occurring class I 5-enolpyruvylshikimate-3-phosphate synthase from Janibacter sp. confers high glyphosate tolerance to rice (2016), Sci. Rep., 6, 19104.
[Tan 2020] Tan, X.L.; Othman, R.Y.; Teo, C.H. Isolation and functional characterization of 5-enolpyruvylshikimate 3-phosphate synthase gene from glyphosate-tolerant Pseudomonas nitroreducens strains FY43 and FY47 (2020), 3 Biotech, 10, 183 .
[Light 2016] Light, S.H.; Krishna, S.N.; Minasov, G.; Anderson, W.F. An unusual cation-binding site and distinct domain-domain interactions distinguish class II enolpyruvylshikimate-3-phosphate synthases (2016), Biochemistry, 55, 1239-1245 .
[Liu 2018a] Liu, F.; Cao, Y. Expression of the 5-enoylpyruvylshikimate-3-phosphate synthase domain from the Acremonium sp. aroM complex enhances resistance to glyphosate (2018), Biotechnol. Lett., 40, 855-864 .
[Yu 2019] Yu, J.; Zhang, Y.; Ning, S.; Ye, Q.; Tan, H.; Chen, R.; Bu, Q.; Zhang, R.; Gong, P.; Ma, X.; Zhang, L.; Wei, D. Molecular cloning and metabolomic characterization of the 5-enolpyruvylshikimate-3-phosphate synthase gene from Baphicacanthus cusia (2019), BMC Plant Biol., 19, 485 .
[Wang 2019] Wang, L.; Peng, R.; Tian, Y.; Gao, J.; Wang, B.; Yao, Q. A thermostable 5-enolpyruvylshikimate-3-phosphate synthase from Thermotoga maritima enhances glyphosate tolerance in Escherichia coli and transgenic Arabidopsis (2019), Extremophiles, 23, 659-667 .
[Matthews 2017] Matthews, B.A.; Launis, K.L.; Bauman, P.A.; Juba, N.C. Double-mutated 5-enol pyruvylshikimate-3-phosphate synthase protein expressed in MZHG0JG corn (Zea mays L.) has no impact on toxicological safety and nutritional composition (2017), J. Agric. Food Chem., 65, 8459-8465 .
[Liu 2018b] Liu, F.; Cao, Y.P. Improvement of glyphosate resistance through concurrent mutations in three amino acids of the Pantoea sp. 5-enolpyruvylshikimate-3-phosphate synthase (2018), J. Microbiol. Biotechnol., 28, 1384-1390 .
[Xie 2018] Xie, M.; Muchero, W.; Bryan, A.C.; Yee, K.; Guo, H.B.; Zhang, J.; Tschaplinski, T.J.; Singan, V.R.; Lindquist, E.; Payyavula, R.S.; Barros-Rios, J.; Dixon, R.; Engle, N.; Sykes, R.W.; Davis, M.; Jawdy, S.S.; Gunter, L.E.; Thompson, O.; DiFazio, S.P.; Evans, L.M.; Winkeler, K.; Collins, C.; Schmutz, J.; Guo, H. A 5-enolpyruvylshikimate 3-phosphate synthase functions as a transcriptional repressor in Populus (2018), Plant Cell, 30, 1645-1660 .
[Nasr Ramzi 2020] Nasr Ramzi, S.; Sohani, M.; Shirzadian-Khorramabad, R.; Asghari, J.; Amininasab, M. Enhancement of glyphosate tolerance in rice (Oryza sativa L.) through mutation induction in EPSPS (5-enolpyruvylshikimate-3-phosphate synthase) (2020), Plant Gene, 22, 100225 .
[Yi 2018] Yi, D.; Ma, L.; Lin, M.; Li, C. Development of glyphosate-resistant alfalfa (Medicago sativa L.) upon transformation with the GR79Ms gene encoding 5-enolpyruvylshikimate-3-phosphate synthase (2018), Planta, 248, 211-219 .
[Yang 2017a] Yang, X.; Beres, Z.T.; Jin, L.; Parrish, J.T.; Zhao, W.; Mackey, D.; Snow, A.A. Effects of over-expressing a native gene encoding 5-enolpyruvylshikimate-3-phosphate synthase (EPSPS) on glyphosate resistance in Arabidopsis thaliana (2017), PLoS ONE, 12, e0175820 .
[Yang 2017b] Yang, X.; Li, L.; Jiang, X.; Wang, W.; Cai, X.; Su, J.; Wang, F.; Lu, B.R. Genetically engineered rice endogenous 5-enolpyruvoylshikimate-3-phosphate synthase (epsps) transgene alters phenology and fitness of crop-wild hybrid offspring (2017), Sci. Rep., 7, 6834 .